# tRNA (guanine46-N7)-methyltransferase
EC 2.1.1.33
Class: Transferases > Transferring one-carbon groups > Methyltransferases
Systematic name: S-adenosyl-L-methionine:tRNA (guanine-N7)-methyltransferase
Also called: Trm8/Trm82; TrmB; tRNA (m7G46) methyltransferase; transfer ribonucleate guanine 7-methyltransferase; 7-methylguanine transfer ribonucleate methylase; tRNA guanine 7-methyltransferase; N7-methylguanine methylase; S-adenosyl-L-methionine:tRNA (guanine-7-N-)-methyltransferase

## Reaction
- S-adenosyl-L-methionine + guanine46 in tRNA = S-adenosyl-L-homocysteine + N7-methylguanine46 in tRNA

## Reactions in KEGG
- S-Adenosyl-L-methionine + tRNA guanine <=> S-Adenosyl-L-homocysteine + tRNA containing N7-methylguanine (R00600)

## Substrates
- S-adenosyl-L-methionine; guanine46 in tRNA

## Products
- S-adenosyl-L-homocysteine; N7-methylguanine46 in tRNA

## Comment
- The enzyme specifically methylates guanine46 at N7 in tRNA.

## Orthologs
- tRNA (guanine-N7-)-methyltransferase (trmB, METTL1, K03439): human METTL1; budding yeast TRM8; Arabidopsis AT5G17660, AT5G24840; E. coli trmB

## History
- EC 2.1.1.33 created 1972, modified 2011

## References
- Aschhoff HJ et al. 7-Methylguanine specific tRNA-methyltransferase from Escherichia coli. Nucleic Acids Res 3:3109-22 (1976) PMID:794833
- Zegers I et al. Crystal structure of Bacillus subtilis TrmB, the tRNA (m7G46) methyltransferase. Nucleic Acids Res 34:1925-34 (2006) PMID:16600901
- Purta E et al. Sequence-structure-function relationships of a tRNA (m7G46) methyltransferase studied by homology modeling and site-directed mutagenesis. Proteins 59:482-8 (2005) PMID:15789416
- Liu Q et al. Crystallization and preliminary crystallographic analysis of tRNA (m(7)G46) methyltransferase from Escherichia coli. Acta Crystallogr Sect F Struct Biol Cryst Commun 64:743-5 (2008) PMID:18678947
- Alexandrov A et al. Two proteins that form a complex are required for 7-methylguanosine modification  of yeast tRNA. RNA 8:1253-66 (2002) PMID:12403464
